A KEGG ortholog group

## Functional classification
  KEGG Orthology (KO) > Brite Hierarchies > Protein families: signaling and cellular processes > Exosome
  KEGG Orthology (KO) > Brite Hierarchies > RNA family > Non-coding RNAs
  Exosome > Exosomal RNA > Exosomal RNA of breast milk
  Exosome > Exosomal RNA > Exosomal RNA of hepatic cancer cells
  Exosome > Exosomal RNA > Exosomal RNA of lung cancer cells
  Non-coding RNAs > Small non-coding RNA > Micro RNA

Name of this ortholog: microRNA 22
KEGG ortholog K17127
Symbol: MIR22

## Genes in model organisms
  Homo sapiens (human): MIR22
  Mus musculus (house mouse): Mir22
  Rattus norvegicus (rat): Mir22
  Danio rerio (zebrafish): dre-mir-22a, mir22b

## References
  Huang ZP et al. MicroRNA-22 regulates cardiac hypertrophy and remodeling in response to stress. Circ Res 112:1234-43 (2013) PMID:23524588
